Heme A biosynthesis in Staphylococcus saprophyticus subsp. saprophyticus (strain ATCC 15305 / DSM 20229 / NCIMB 8711 / NCTC 7292 / S-41)

Class: Porphyrin-containing compound metabolism

Sub-pathway: heme A from heme O
Step 1 of 1: Heme A synthase, gene ctaA (SSP1674), UniProt Q49WP0, EC 1.17.99.9
  Fe(II)-heme o + 2 A + H2O => Fe(II)-heme a + 2 AH2 [RHEA:63388]
  Cofactors: heme b
  Location: Cell membrane; Multi-pass membrane protein
  Function: Catalyzes the conversion of heme O to heme A by two successive hydroxylations of the methyl group at C8. The first hydroxylation forms heme I, the second hydroxylation results in an unstable dihydroxymethyl group, which spontaneously dehydrates, resulting in the formyl group of heme A.
  Evidence for the pathway: by sequence model
